# Carbamazepine Sodium Channel Analgesic Action Pathway (SMP0123059, PW124404)

Organism: Homo sapiens
Category: Metabolite Pathway / Drug Action

## Summary
Carbamazepine is an oral drug used as an antiepileptic, analgesic and mood stabilizer drug. It is used to treat conditions including simple and complex partial seizures, generalized tonic-clonic seizures, trigeminal neuralgia, acute mania or mixed episodes in bipolar I disorder. Carbamazepine acts in neurons where it inhibits voltage gated sodium channels in the pre synaptic neurons. In neurons, voltage gated sodium channels allow sodium to come into the neuron triggering the depolarization phase. the potassium channels are responsible for the repolarization phase to bring the neuron back to resting potential. The action potentials created travel down the axon of the neuron and at the nerve terminal, calcium channels open, allowing calcium to enter the cell. Calcium entry causes synaptic vesicles containing neurotransmitters like glutamate to fuse with the membrane and expel the neurotransmitter into the synapse. Glutamate binds to AMPA and NMDA receptor on the post synaptic neurons where they cause excitation of the neuron. By blocking the voltage gated sodium channels, carbamazepine prevents the depolarization phase, inhibiting action potential generation and the release of excitatory neurotransmitter like glutamate. Pre and post synaptic neuronal firing are therefore reduced. Carbamazepine works as a “use-dependent” block. This means that it preferentially binds to channels that are being opened. In neurons that are repetitively firing, their sodium channels are being opened more often, and as a result, carbamazepine is able to produce a greater block in these neurons. This property of carbamazepine is essential in treating conditions like seizures, trigeminal neuralgia and mania which caused by excessive neuronal activity. Side effects of carbamazepine include dizziness, drowsiness, ataxia, nausea, vomiting, water retention, hyponatremia, severe bone marrow depression, hypersensitivity reactions and gastrointestinal and cardiovascular dysfunctions.

## Proteins
Glutamate receptor 1 (GRIA1, P42261); Glutamate receptor 2 (GRIA2, P42262); Glutamate [NMDA] receptor subunit epsilon-1 (GRIN2A, Q12879); Glutamate [NMDA] receptor subunit zeta-1 (GRIN1, Q05586); Glutamate [NMDA] receptor subunit epsilon-3 (GRIN2C, Q14957); Glutamate [NMDA] receptor subunit epsilon-2 (GRIN2B, Q13224); Glutamate [NMDA] receptor subunit epsilon-4 (GRIN2D, O15399); Glutamate [NMDA] receptor subunit 3A (GRIN3A, Q8TCU5); Glutamate [NMDA] receptor subunit 3B (GRIN3B, O60391); Sodium channel protein type 2 subunit alpha (SCN2A, Q99250); Potassium voltage-gated channel subfamily D member 2 (KCND2, Q9NZV8); Kv channel-interacting protein 2 (KCNIP2, Q9NS61); Voltage-dependent P/Q-type calcium channel subunit alpha-1A (CACNA1A, O00555); Voltage-dependent L-type calcium channel subunit beta-1 (CACNB1, Q02641); Voltage-dependent calcium channel subunit alpha-2/delta-2 (CACNA2D2, Q9NY47); Voltage-dependent T-type calcium channel subunit alpha-1H (CACNA1H, O95180); Voltage-dependent T-type calcium channel subunit alpha-1G (CACNA1G, O43497)

## Compounds and other labels in the diagram
Calcium; Carbamazepine; Inhibition; Potassium; Sodium

## References
PMID 29126136, PMID 9843794, PMID 10470851, PMID 10551270, PMID 11287421, PMID 10676964, PMID 11263977, PMID 11176968, PMID 10049321, PMID 8898206, PMID 1385409, PMID 1309651, PMID 7916667, PMID 9880589